Arabidopsis thaliana: enzymatic reactions outside pathways, EC 4.4

Source: AraCyc

Reactions:
- D-cysteine + H2O => ammonium + pyruvate + hydrogen sulfide (EC 4.4.1.15; DCYSDESULF-RXN)
   enzyme: D-cysteine desulfhydrase, encoded by AT1G48420.1; evidence: experimental, PMID 15720402
   enzyme: D-cysteine desulfhydrase, PLP-dependent, encoded by AT3G26115.1; evidence: computational
- L-cystathionine + H2O => ammonium + pyruvate + L-homocysteine (EC 4.4.1.8; CYSTATHIONINE-BETA-LYASE-RXN)
   enzyme: cystathionine β-lyase, encoded by AT3G57050.1; cofactors: pyridoxal 5'-phosphate; inhibited by aminoethoxyvinylglycine; located in chloroplast; evidence: experimental. Note: The optimal pH is 8.5.  The Km for substrate cystathionine is 0.22 mM.  The enzyme is thermal stable. Its activity increases with temperature and reaches the maximum at 60oC.  CBL can be irreversibly inhibited by the cysteine analog, aminoethoxyvinylglycine (AVG). AVG reacts with the cofactor, pyridoxal 5'phosphate (PLP).
   enzyme: AT4G23590.1, encoded by AT4G23590.1
   enzyme: cystathionine beta-lyase, encoded by AT3G57050.1; evidence: experimental, PMID 8541513
   enzyme: cystathionine beta-lyase, encoded by AT4G23600.1; Km L-cystathionine 2329 µM; evidence: experimental, PMID 12525491. Note: Theoretical values for Vmax (3571 nanokatals x mg^-1 CORI3) and Km (2.32 mM L-cystine) were calculated. Purified recombinant CORI3 produced in E.coli had a specific cystine lyase activity of 1306 nanokatals x mg^-1 CORI3 [PMID 12525491].  Neither L-cystine nor L-tyrosine inihibited the enzymatic activity at physiologically relevant concentrations [PMID 12525491].
- petiveriin <=> phenylmethanesulfenate + 2-aminoprop-2-enoate + H+ (EC 4.4.1.4; RXN-11524)
   enzyme: AT4G32870.1, encoded by AT4G32870.1; evidence: computational
   enzyme: AT2G25770.1, encoded by AT2G25770.1; evidence: computational
- a reduced electron acceptor + L-selenocysteine => L-alanine + selenide + an oxidized electron acceptor + 2 H+ (EC 4.4.1.16; SELENOCYSTEINE-LYASE-RXN)
   enzyme: selenocysteine lyase, encoded by ABA3 (AT1G16540.1); evidence: experimental, PMID 15561708. Note: In vitro experiments suggest that this enzyme can also catalyze the decomposition of L-selenocysteine, however, this compound is not expected to be a natural substrate for this enzyme [PMID 15561708].
   enzyme: selenocysteine lyase, encoded by AT5G66950.1, AT1G16540.3, AT5G44720.1; evidence: computational
   enzyme: selenocysteine lyase, encoded by NFS2 (AT1G08490.1); Km L-selenocysteine 2700 µM; located in chloroplast; evidence: experimental, PMID 12033984, 12427997, 16437155, 17372218
- S-6-methylthiohexylhydroximoyl-L-cysteine + H2O <=> 6-(methylthio)hexyl-thiohydroximate + pyruvate + ammonium (EC 4.4.1; RXNQT-4320)
   enzyme: transaminase, encoded by AT4G28420.2; evidence: computational
   enzyme: enzyme, encoded by AT4G28410.1; evidence: computational
   enzyme: alkylthiohydroximate C-S lyase, encoded by AT2G20610.1; evidence: experimental, PMID 14871316
   enzyme: tyrosine transaminase, encoded by AT2G24850.1; evidence: computational
- S-(indolylmethylthiohydroximoyl)-L-cysteine + H2O <=> H+ + (E)-2-(1H-indol-3-yl)-1-thioacetohydroximate + pyruvate + ammonium (EC 4.4.1; RXN-8071)
   enzyme: enzyme, encoded by AT4G28410.1
   enzyme: alkylthiohydroximate C-S lyase, encoded by AT2G20610.1; evidence: experimental, PMID 14871316
   enzyme: transaminase, encoded by AT4G28420.2
   enzyme: tyrosine transaminase, encoded by AT2G24850.1
- S-5-methylthiopentylhydroximoyl-L-cysteine + H2O <=> 5-(methylthio)pentyl-thiohydroximate + pyruvate + ammonium (EC 4.4.1; RXNQT-4319)
   enzyme: alkylthiohydroximate C-S lyase, encoded by AT2G20610.1; evidence: experimental, PMID 14871316
   enzyme: enzyme, encoded by AT4G28410.1; evidence: computational
   enzyme: tyrosine transaminase, encoded by AT2G24850.1; evidence: computational
   enzyme: transaminase, encoded by AT4G28420.2; evidence: computational
- L-cystathionine + H2O => 2-oxobutanoate + L-cysteine + ammonium (EC 4.4.1.1; RXN-15130)
   enzyme: AT5G28030.1, encoded by DES1 (AT5G28030)
- L-methionine + H2O => methanethiol + ammonium + 2-oxobutanoate (EC 4.4.1.11; METHIONINE-GAMMA-LYASE-RXN)
   enzyme: methionine γ-lyase, encoded by AT1G64660.1; cofactors: pyridoxal 5'-phosphate; Km L-methionine 10600 µM; evidence: experimental, PMID 17030798
- S-(phenylacetothiohydroximoyl)-L-cysteine + H2O <=> (Z)-2-phenyl-1-thioacetohydroximate + pyruvate + ammonium + 2 H+ (EC 4.4.1; RXN-8054)
   enzyme: tyrosine transaminase, encoded by AT2G24850.1; evidence: computational
   enzyme: enzyme, encoded by AT4G28410.1; evidence: computational
   enzyme: transaminase, encoded by AT4G28420.2; evidence: computational
   enzyme: alkylthiohydroximate C-S lyase, encoded by AT2G20610.1; evidence: experimental, PMID 14871316
- S-9-methylthiononylhydroximoyl-L-cysteine + H2O <=> 9-(methylthio)nonyl-thiohydroximate + pyruvate + ammonium (EC 4.4.1; RXNQT-4323)
   enzyme: alkylthiohydroximate C-S lyase, encoded by AT2G20610.1; evidence: experimental, PMID 14871316
   enzyme: transaminase, encoded by AT4G28420.2; evidence: computational
   enzyme: tyrosine transaminase, encoded by AT2G24850.1; evidence: computational
   enzyme: enzyme, encoded by AT4G28410.1; evidence: computational
- phosphoenolpyruvate + sulfite + H+ => (2R)-phospho-3-sulfolactate (EC 4.4.1.19; 4.4.1.19-RXN)
   enzyme: phosphosulfolactate synthase, encoded by AT4G21320.1; evidence: computational
- S-7-methylthioheptylhydroximoyl-L-cysteine + H2O <=> 7-(methylthio)heptyl-thiohydroximate + pyruvate + ammonium (EC 4.4.1; RXNQT-4321)
   enzyme: tyrosine transaminase, encoded by AT2G24850.1; evidence: computational
   enzyme: enzyme, encoded by AT4G28410.1; evidence: computational
   enzyme: transaminase, encoded by AT4G28420.2; evidence: computational
   enzyme: alkylthiohydroximate C-S lyase, encoded by AT2G20610.1; evidence: experimental, PMID 14871316
- (+)-trans-isoalliin <=> (E) 1-propenylsulfenate + 2-aminoprop-2-enoate + H+ (EC 4.4.1.4; RXN-8909)
   enzyme: alliin lyase, encoded by AT1G34040.1, AT1G34060.1; evidence: computational
- ethiin <=> ethylsulfenate + 2-aminoprop-2-enoate + H+ (EC 4.4.1.4; RXN-8916)
   enzyme: alliin lyase, encoded by AT1G34040.1, AT1G34060.1; evidence: computational
- S-(4-methylthiobutylhydroximoyl)-L-cysteine + H2O <=> 4-(methylthio)butyl-thiohydroximate + pyruvate + ammonium (EC 4.4.1; RXN-8052)
   enzyme: tyrosine transaminase, encoded by AT2G24850.1; evidence: computational
   enzyme: transaminase, encoded by AT4G28420.2; evidence: computational
   enzyme: alkylthiohydroximate C-S lyase, encoded by AT2G20610.1; evidence: experimental, PMID 14871316
   enzyme: enzyme, encoded by AT4G28410.1; evidence: computational
- S-8-methylthiooctylhydroximoyl-L-cysteine + H2O <=> 8-(methylthio)octyl-thiohydroximate + pyruvate + ammonium (EC 4.4.1; RXNQT-4322)
   enzyme: alkylthiohydroximate C-S lyase, encoded by AT2G20610.1; evidence: experimental, PMID 14871316
   enzyme: tyrosine transaminase, encoded by AT2G24850.1; evidence: computational
   enzyme: transaminase, encoded by AT4G28420.2; evidence: computational
   enzyme: enzyme, encoded by AT4G28410.1; evidence: computational
